BRAHMA SWI/SNF ATP-dependent chromatin remodeling complex
Organism: Arabidopsis thaliana
Complex Portal accession: CPX-7723
Also called: BRM-associated SWI/SNF ATP-dependent chromatin remodeling complex

An ATP-dependent chromatin remodeling complex which is recruited to promoters and enhancers of target genes in cells and alters chromatin structure by altering DNA-histone contacts within a nucleosome, leading eventually to a change in nucleosome position, thus facilitating or repressing binding of gene-specific transcription factors. The complex binds to the transcription start site flanking regions of protein-coding genes and contains a histone acetylation reader (BRD1/BRD2/BRD13)

Properties: The complex contains a number of paralogous gene products so may represent multiple complex variants.

Gene Ontology: nucleus (GO:0005634); ATP-dependent chromatin remodeler activity (GO:0140658); SWI/SNF complex (GO:0016514); epigenetic regulation of gene expression (GO:0040029)

Components:
- SWP73A (UniProt Q147F4)
- BRM (Chromatin remodeling ATPase BRAHMA, UniProt Q6EVK6)
- ARP4 (Actin-related protein 4, UniProt Q84M92)
- At4g22320 (UniProt Q8GYJ0)
- At1g76380 (UniProt Q8GZ14)
- ARP7 (Actin-related protein 7, UniProt Q8L4Y5)
- GIF1 (GRF1-interacting factor 1, UniProt Q8L8A5)
- At5g55040 (UniProt Q8VY17)
- GIF3 (GRF1-interacting factor 3, UniProt Q93VH6)
- MCO15.16 (UniProt Q9FLP2)
- At5g14170 (SWI/SNF complex component SNF12 homolog, UniProt Q9FMT4)
- At5g17510 (UniProt Q9LF51)
- At1g20670 (UniProt Q9LM88)
- GIF2 (GRF1-interacting factor 2, UniProt Q9MAL9)
- At3g03460 (UniProt Q9SRQ0)
- SWI3C (SWI/SNF complex subunit SWI3C, UniProt Q9XI07)

EC: 3.6.4.12
Rhea reactions: RHEA:13065
Evidence: biological system reconstruction evidence based on inference from background scientific knowledge used in manual assertion (ECO:0005547)
References: PMID 36471048